Caption: A) Chemical synthetic pathway for preparation of adamantyl‐enolether‐tin 4. B) Stille cross‐coupling reaction of meta‐bromo phenol (5 a) with reagent 4, followed by oxidation with singlet oxygen to form Schapp's 1,2‐dioxetane.
Paper: Modular Access to Diverse Chemiluminescent Dioxetane‐Luminophores through Convergent Synthesis. Samer Gnaim, et al. Angew Chem Int Ed Engl. 2022 May 23;61(22):e202202187. PMC9311660, F3
Pathway figure: Modular Access to Diverse Chemiluminescent Dioxetane‐Luminophores through Convergent Synthesis
